CDP-abequose synthase
KEGG ortholog K12455
Symbol: rfbJ
EC: 1.1.1.341

## Reactions catalysed
- CDP-4-dehydro-3,6-dideoxy-D-glucose + NADPH + H+ <=> CDP-abequose + NADP+ (R08711)

## Pathways
- O-Antigen nucleotide sugar biosynthesis (map00541)
- Metabolic pathways (map01100)
- Biosynthesis of nucleotide sugars (map01250)

## Modules
- CDP-Abe biosynthesis, Glc-1P => CDP-Abe (M01030)
